BMS-911543
Type: synthetic organic

Targets:
1. Janus kinase 1 [JAK1] (inhibitor, inhibition; pIC50 6.4; human; PMID 22015772)
2. Janus kinase 2 [JAK2] (inhibitor, inhibition; pIC50 9.0; human; PMID 22015772)
3. Janus kinase 3 [JAK3] (inhibitor, inhibition; pIC50 7.1; human; PMID 22015772)
4. tyrosine kinase 2 [TYK2] (inhibitor, inhibition; pIC50 7.2; human; PMID 22015772)